epoxide hydrolase
KEGG ortholog K21159
Symbol: sgcF, ncsF2, kedF

Pathways:
  Biosynthesis of enediyne antibiotics (map01059)

Functional classification:
  KEGG Orthology (KO) > Brite Hierarchies > Protein families: metabolism > Polyketide biosynthesis proteins
  Polyketide biosynthesis proteins > Polyketide tailoring proteins > Oxygenase

Cross-references:
  COG: COG0596

References:
  Lin S et al. Characterization of the SgcF epoxide hydrolase supporting an (R)-vicinal diol intermediate for enediyne antitumor antibiotic C-1027 biosynthesis. J Am Chem Soc 131:16410-7 (2009) PMID:19856960 [sgcF]
  Lin S et al. Characterization of the epoxide hydrolase NcsF2 from the neocarzinostatin biosynthetic gene cluster. Org Lett 12:3816-9 (2010) PMID:20704329 [ncsF2]
  Huang SX et al. A new member of the 4-methylideneimidazole-5-one-containing aminomutase family from the enediyne kedarcidin biosynthetic pathway. Proc Natl Acad Sci U S A 110:8069-74 (2013) PMID:23633564 [kedF]
  Horsman GP et al. Predictive model for epoxide hydrolase-generated stereochemistry in the biosynthesis of nine-membered enediyne antitumor antibiotics. Biochemistry 52:5217-24 (2013) doi:10.1021/bi400572a
